lipid-A-disaccharide synthase
KEGG ortholog K00748
Symbol: lpxB
EC: 2.4.1.182

Reactions catalysed:
  UDP-2,3-bis(3-hydroxytetradecanoyl)glucosamine + Lipid X <=> UDP + Lipid A disaccharide (R04606)

Pathways:
  Lipopolysaccharide biosynthesis (map00540)
  Metabolic pathways (map01100)

Modules:
  KDO2-lipid A biosynthesis, Raetz pathway, LpxL-LpxM type (M00060)
  KDO2-lipid A biosynthesis, Raetz pathway, non-LpxL-LpxM type (M00866)

Functional classification:
  KEGG Orthology (KO) > Brite Hierarchies > Protein families: metabolism > Lipopolysaccharide biosynthesis proteins
  Enzymes > 2. Transferases > 2.4  Glycosyltransferases > 2.4.1  Hexosyltransferases > 2.4.1.182  lipid-A-disaccharide synthase
  Lipopolysaccharide biosynthesis proteins > Lipid A
  Glycosyltransferase reactions [br08203.html] > Other reactions

Genes in model organisms:
  Arabidopsis thaliana (thale cress): LpxB
  Escherichia coli K-12 MG1655: lpxB
  Oryza sativa japonica (Japanese rice): 4327007
  Pseudomonas aeruginosa PAO1: lpxB
  Synechocystis sp. PCC 6803: lpxB

Cross-references:
  COG: COG0763
  GO: 0008915
  CAZy: GT19

References:
  Crowell DN et al. Nucleotide sequence of the Escherichia coli gene for lipid A disaccharide synthase. J Bacteriol 169:5727-34 (1987) PMID:2824445
  Li C et al. Pathway for lipid A biosynthesis in Arabidopsis thaliana resembling that of Escherichia coli. Proc Natl Acad Sci U S A 108:11387-92 (2011) doi:10.1073/pnas.1108840108
